Drug: Oxacillin sodium (JAN/USP)
KEGG drug D00929
Also called: Oxacillin sodium hydrate; Bactocill (TN)

Properties
* Formula: C19H18N3O5S. Na. H2O
* Exact mass: 441.0971
* Mol weight: 441.44

Efficacy
* Antibacterial, Cell wall biosynthesis inhibitor

Targets
* penicillin binding protein

Pathways of the targets
* Peptidoglycan biosynthesis (ko00550)

Class
* Antibacterial
* DG01710  beta-Lactam antibiotic
* DG01713  Penicillin skeleton group
* DG01480  Penicillin
* DG01779  beta-Lactamase resistant penicillin

Products
* OXACILLIN (Armas Pharmaceuticals), OXACILLIN (Eugia US LLC), OXACILLIN (Eugia US LLC), OXACILLIN (Fresenius Kabi USA), OXACILLIN (Fresenius Kabi USA), OXACILLIN (Sagent Pharmaceuticals), OXACILLIN (Sagent Pharmaceuticals), OXACILLIN (Sagent Pharmaceuticals), OXACILLIN (Sagent Pharmaceuticals), OXACILLIN (Steriscience Specialties Private Limited), OXACILLIN (Wockhardt USA LLC.), OXACILLIN (Wockhardt USA LLC.)

Classification
* Anatomical Therapeutic Chemical (ATC) classification > J ANTIINFECTIVES FOR SYSTEMIC USE > J01 ANTIBACTERIALS FOR SYSTEMIC USE > J01C BETA-LACTAM ANTIBACTERIALS, PENICILLINS > J01CF Beta-lactamase resistant penicillins > J01CF04 Oxacillin
* USP drug classification > Antibacterials > Beta-lactam, Penicillins > Oxacillin
* Drug groups > Antibacterial > DG01710  beta-Lactam antibiotic > DG01713  Penicillin skeleton group > DG01480  Penicillin > DG00542  Oxacillin
* Drug groups > Antibacterial > DG01779  beta-Lactamase resistant penicillin > DG00542  Oxacillin
* Drug classes > Antibacterial > DG01480  Penicillin
* Antimicrobials > Antibacterials > Cell wall biosynthesis inhibitor, beta-lactam > beta-Lactamase resistant penicillin

Comment
* ATC code: J01CF04
* Chemical structure group: DG00542
* Product (DG00542): D00929<US>

Cross-references
* CAS: 7240-38-2
* PubChem: 7847992
* ChEBI: 7810
* LigandBox: D00929
* J-GLOBAL: J1.591.922A
